Reaction: PMF (MNXM01) [side 1] + hydroxylamine (MNXM730229) [side 1] = PMF (MNXM01) [side 2] + hydroxylamine (MNXM730229) [side 2]
Mass and charge balanced. Transport between compartments.

The same reaction in each source database:
- ModelSEED: H+ [outside] + Hydroxylamine [outside] = H+ [inside] + Hydroxylamine [inside]

Names: Hydroxylamine transport in via proton symport

Source identifiers: ModelSEED rxn05703
MetaNetX MNXR134992
